Relations of Homo sapiens METTL21C in Comparative Toxicogenomics Database, through Pathway Commons

METTL21C is affected by Aflatoxin B2 alpha [PMID 30157460]; aflatoxin B1 [PMID 27153756, 30157460]; benzo[a]pyrene [PMID 27901495, 30157460]; benzo[e]pyrene [PMID 30157460]; methapyrilene [PMID 30157460].